Mrfap1 (MGI:MGI:1914818)
GO-CAM causal activity model. Organism: Mus musculus.

Annotated activities:
- Mrfap1 has no recorded biological process [no data found: GO_REF:0000015]
- Mrfap1 has protein binding; input Morf4l1 [physical interaction: PMID 15367658]
- Mrfap1 has protein binding; input Rb1 [physical interaction: PMID 15367658]